IDH3G
Organism: Homo sapiens
Identifier: P51553
Protein name: Isocitrate dehydrogenase [NAD] subunit gamma, mitochondrial

Regulation collected from pathway and interaction resources:
1. Binding partners, no direction known: IDH3A [HINT, HPRD, IntAct; PMID 14555658, 28098230, 29453450, 32277159, 33349631, 33961781, 36375638, 10677231]; IDH3B [HINT, HPRD, SPIKE; PMID 33349631, 33961781, 36375638, 10677231, 16713569]

Intercellular roles and location: intracellular